Regulon: HutC regulon
Species: Hyphomonas neptunium ATCC 15444
Database: RegPrecise 3
Biological process: Histidine utilization
Effector: cis-Urocanic acid
Regulator family: GntR/Others
Regulator locus tag: HNE_2393
Regulog: HutC - Rhodobacterales
Regulator type: Transcription factor
Regulation mode: repressor
Size: 6 genes in 2 operons
Method: comparative genomics reconstruction; positions are relative to the first gene's start codon

Regulated operons:
- hutI-hutH-hutG-hutU. Site: ATTATGTCTATACATATT at -55 (score 6.2). Genes: hutI (HNE_2395): Imidazolonepropionase (EC 3.5.2.7); hutH (HNE_2396): Histidine ammonia-lyase (EC 4.3.1.3); hutG (HNE_2397): N-formylglutamate deformylase (EC 3.5.1.68); hutU (HNE_2398): Urocanate hydratase (EC 4.2.1.49).
- hutF-hutC. Site: AATATGTATAGACATAAT at -40 (score 6.2). Genes: hutF (HNE_2394): Formiminoglutamic iminohydrolase (EC 3.5.3.13); hutC (HNE_2393): Histidine utilization repressor, GntR family.
